Olfr1226 (MGI:MGI:3031060)
GO-CAM causal activity model. Organism: Mus musculus.

Annotated activities:
- Or4c121 acts causally upstream of or within G protein-coupled receptor signaling pathway [sequence alignment: PMID 14611657]
- Or4c121 acts causally upstream of or within sensory perception of smell [sequence alignment: PMID 14611657]
- Or4c121 has olfactory receptor activity [sequence alignment: PMID 14611657]
Other statements:
- Or4c121 (located in membrane) [sequence alignment: PMID 14611657]